Compound: Irinotecan carboxylate
KEGG compound C11365
Also called: CPT-11 carboxylate form

[Properties]
- Formula: C33H39N4O7
- Exact mass: 603.2819
- Mol weight: 603.6854

[Comment]
- Irinotecan

[Cross-references]
- PubChem: 13539
- ChEBI: 3284
- NIKKAJI: J2.774.205J
